Pathway: putrescine degradation
Organism: Escherichia coli O8 (strain IAI1)

Class: Amine and polyamine degradation

Sub-pathway: 4-aminobutanal from putrescine (transaminase route)
Step 1 of 1: Putrescine aminotransferase, gene patA (ECIAI1_3220), UniProt B7LZM2, EC 2.6.1.82, 2.6.1.29
  an alkane-alpha,omega-diamine + 2-oxoglutarate => an omega-aminoaldehyde + L-glutamate [RHEA:18217]
  putrescine + 2-oxoglutarate => 1-pyrroline + L-glutamate + H2O [RHEA:12268]
  cadaverine + 2-oxoglutarate => 5-aminopentanal + L-glutamate [RHEA:61624]
  Cofactors: pyridoxal 5'-phosphate
  Function: Catalyzes the aminotransferase reaction from putrescine to 2-oxoglutarate, leading to glutamate and 4-aminobutanal, which spontaneously cyclizes to form 1-pyrroline. This is the first step in one of two pathways for putrescine degradation, where putrescine is converted into 4-aminobutanoate (gamma-aminobutyrate or GABA) via 4-aminobutanal. Also functions as a cadaverine transaminase in a a L-lysine degradation pathway to succinate that proceeds via cadaverine, glutarate and L-2-hydroxyglutarate.
  Evidence for the pathway: by sequence model

Sub-pathway: 4-aminobutanoate from 4-aminobutanal
Step 1 of 1: Gamma-aminobutyraldehyde dehydrogenase, gene patD (ECIAI1_1440), UniProt B7LZ33, EC 1.2.1.19, 1.2.1.-
  4-aminobutanal + NAD(+) + H2O => 4-aminobutanoate + NADH + 2 H(+) [RHEA:19105]
  5-aminopentanal + NAD(+) + H2O => 5-aminopentanoate + NADH + 2 H(+) [RHEA:61632]
  Function: Catalyzes the oxidation 4-aminobutanal (gamma-aminobutyraldehyde) to 4-aminobutanoate (gamma-aminobutyrate or GABA). This is the second step in one of two pathways for putrescine degradation, where putrescine is converted into 4-aminobutanoate via 4-aminobutanal. Also functions as a 5-aminopentanal dehydrogenase in a a L-lysine degradation pathway to succinate that proceeds via cadaverine, glutarate and L-2-hydroxyglutarate.
  Evidence for the pathway: by sequence model
